Pathway figure: Signaling pathways in TRALI
Paper: Transfusion‐Related Acute Lung Injury: from Mechanistic Insights to Therapeutic Strategies. Xiaobin Fang, et al. Adv Sci (Weinh). 2025 Mar;12(11). PMC11923913, F5
Automatic matches of the figure's words to Homo sapiens gene names (unchecked): HMGB1, TLR4, CXCL12, CD40, CXCR4, SLIT2, ROBO4, MTOR

Caption: Signaling pathways in TRALI. Critical signaling pathways involved in the pathogenesis of TRALI. Left panels: Cells express those potential signaling pathways. a) HMGB1/RIP3 signaling pathway, b) sCD40L/CD40/CD40L signaling pathway, c) CXCR4/PI3K/Akt/mTOR signaling pathway, d) FcγRIIa/HBP signaling pathway, e) Slit2/Robo4 signaling pathway, and f) the ATP‐gated P2RX1 ion channel pathway
